Pathway figure: Simplified precursor map manually drawn from eight documented biotransformation pathways of precursors that form PFOA (N-EtFOSE, Cet-AmPr-FHpAd, PFOANO, 8:2 FtTAoS, 10:2 FTOH, 8:2 FTOH, PFOAAmS, and 7:3 FTCA)
Paper: FAIR and Effective
Communication of Data on Chemical
Contaminant Biotransformation in the Environment. Stephanie L. Rich, et al. Environ Sci Technol Lett. 2025 Oct 22;12(11). PMC12613814, F2

Caption: (A) Simplified precursor map manually drawn from eight documented biotransformation pathways of precursors that form PFOA (N-EtFOSE, Cet-AmPr-FHpAd, PFOANO, 8:2 FtTAoS, 10:2 FTOH, 8:2 FTOH, PFOAAmS, and 7:3 FTCA). (B) Simplified pathway map manually drawn from 15 biotransformation pathways of precursors that form to PFHxA (6:2 diPAP, 6:2 FTAB, 6:2 FTCA, 6:2 FTI, 6:2 FTOH, 6:2 FTSA, 6:2 FTSO2PrAd-DiMeEtS, 6:2 FtTAoS, 8:2 FTOH, 8:2 FtTAoS, 6:2 FTSAS, 5:3 FTCA, 7:3 FTCA, 6:2 FTAA, 5:1:2 FTUCA) as observed in experiments with environmentally derived microbial communities. Each colored circle on the precursor nodes represents the type of environmental microbial community in which the precursor was tested: soil (orange), sludge (brown), sediment (blue), and other (green). Intermediates are not shown in the simplified pathway maps; therefore, parent nodes are directly connected to the final end product. Pathways were extracted from studies published from 2000 to 2024
